NADH-ubiquinone oxidoreductase chain 1 (gene ND1, UniProt B1P0I6, BMDBP00276)

Organism: Bos taurus
Type: enzyme
General function: Energy production and conversion

Associated metabolites:
NAD; Ubiquinol; QH2; NADH; Ubiquinone; Ubiquinol-6